Ambivalent response in pathogen defense: A double-edged sword?
Ambivalent response in pathogen defense: A double-edged sword?. Chi-Yeol Kim, et al. Plant Commun. 2022 Nov 14;3(6):100415. PMC9700132, F2

A basic framework for the ambivalence effect in plants.The perception of a pathogen by plants occurs through cytoplasmic R proteins that recognize pathogen effectors. As a result of pathogen recognition, a cascade of signaling events is initiated. Ion fluxes lead to increased intracellular Ca2+ and H+ concentrations, which activate Ca2+-dependent protein kinases that phosphorylate and activate NADPH oxidases present in the membrane. NADPH oxidase complexes, together with mitochondria and chloroplasts, act as sources of reactive oxygen species (ROS) production. The increase in ROS production signals for the synthesis of salicylic acid (SA) in the chloroplast, which in turn leads to the generation of more ROS, leading to a cycle of continuous amplification of both molecules. The accumulation of SA causes a change in the redox state of the cell that triggers the separation of oligomers of the regulatory protein NPR1 into monomers. Several transcriptional (co)activators, such as NPR1, TGA, and WRKY, play a role in SA-mediated suppression of jasmonic acid (JA)-responsive genes. Nuclear localization of NPR1 is essential for SA-responsive defense gene expression, and it is required for SA-mediated suppression of the JA-mediated pathway. TGAs, which interact with NPR1, act as important regulators of SA-induced expression by binding to SA-responsive promoters. WRKY50 and WRKY51 are essential for SA-mediated suppression of JA signaling. WRKY70 is an important node of convergence between SA and JA signaling. The green frame highlights components whose expression has been shown to be responsive to SA. Arrows and lines with bars indicate positive and negative regulatory actions, respectively. See the text and for further details.
